EC 1.3.98.6: AdoMet-dependent heme synthase (BRENDA)
Reaction: Fe-coproporphyrin III + 2 S-adenosyl-L-methionine = protoheme + 2 CO2 + 2 5'-deoxyadenosine + 2 L-methionine
Class: Oxidoreductases > Acting on the CH-CH group of donors > With other, known, physiological acceptors
Synonyms: ahbD, heme b synthase, Mbar_A1458, SAM-dependent heme synthase
BRENDA pathways: heme metabolism
MetaCyc pathways: heme b biosynthesis III (from siroheme)

Protein in Methanosarcina barkeri: ahbD (Q46CH7) [Kühner 2014, Kuehner 2016]
Natural substrates and products in Methanosarcina barkeri: Fe-coproporphyrin III + 2 S-adenosyl-L-methionine -> protoheme + 2 CO2 + 2 5'-deoxyadenosine + 2 L-methionine [Kühner 2014]; Fe-coproporphyrin III + S-adenosyl-L-methionine -> protoheme + CO2 + 5'-deoxyadenosine + L-methionine [Kühner 2014]
Substrates and products in Methanosarcina barkeri: coproporphyrin III + 2 S-adenosyl-L-methionine -> ? + 2 CO2 + 2 5'-deoxyadenosine + 2 L-methionine [Kuehner 2016]; Cu-coproporphyrin III + 2 S-adenosyl-L-methionine -> ? + 2 CO2 + 2 5'-deoxyadenosine + 2 L-methionine [Kuehner 2016]; Zn-coproporphyrin III + 2 S-adenosyl-L-methionine -> ? + 2 CO2 + 2 5'-deoxyadenosine + 2 L-methionine [Kuehner 2016]
Cofactors in Methanosarcina barkeri: 4Fe-4S-center (presence of two [4Fe-4S] clusters) [Kühner 2014]; S-adenosyl-L-methionine [Kühner 2014]; [4Fe-4S]-center (the enzyme contains two [4Fe-4S] clusters) [Kühner 2014]; 4Fe-4S-center (presence of 2 [4Fe-4S]-clusters. The second cluster is not required for substrate binding and formation of the substrate radical but is involved in a late step of AhbD catalysis, most likely in electron transfer from the reaction intermediate to a final electron acceptor. The central iron ion of the porphyrin substrate also participates in the electron transfer from the reaction intermediate to the auxiliary [4Fe-4S] cluster) [Kuehner 2016]
Metals and ions in Methanosarcina barkeri: Fe2+ (contains 8.5 mol iron per mol enzyme) [Kühner 2014]; Iron (presence of 8.5 mol iron per mol AhbD and 5.1 mol sulfide per mol AhbD) [Kühner 2014]
Variants in Methanosarcina barkeri: C19A/C23A (loss of the N-terminal 4Fe-4S-center, mutant is unable to cleave SAM) [Kuehner 2016]; C321A/C324A (loss of the C-terminal 4Fe-4S-center, mutant cleaves SAM comparable to the wild-type enzyme) [Kuehner 2016]
Cloning in Methanosarcina barkeri: expressed in Escherichia coli BL21(DE3) cells [Kühner 2014]; expression in Escherichia coli [Kühner 2014]
Purification in Methanosarcina barkeri: Blue Sepharose column chromatography and Mono Q column chromatography [Kühner 2014]
Names used in Methanosarcina barkeri: ahbD [Kühner 2014]; Mbar_A1458 [Kühner 2014]

Protein in Desulfovibrio desulfuricans: A0A4P7UJ54 [Bali 2011]
Natural substrates and products in Desulfovibrio desulfuricans: Fe-coproporphyrin III + S-adenosyl-L-methionine -> protoheme + CO2 + 5'-deoxyadenosine + L-methionine [Bali 2011]
Substrates and products in Desulfovibrio desulfuricans: Fe-coproporphyrin III + 2 S-adenosyl-L-methionine -> protoheme + 2 CO2 + 2 5'-deoxyadenosine + 2 L-methionine [Bali 2011]
Cofactors in Desulfovibrio desulfuricans: 4Fe-4S-center (isolated protein forms a brown solution with a broad peak between 340 to 400 nm in the UV-visible spectrum) [Bali 2011]; S-adenosyl-L-methionine [Bali 2011]
Cloning in Desulfovibrio desulfuricans: expressed in Escherichia coli [Bali 2011]; expresssion in Escherichia coli [Bali 2011]
Names used in Desulfovibrio desulfuricans: ahbD [Bali 2011]; heme b synthase [Bali 2011]

Protein in Methanosarcina barkeri DSM 804: ahbD (Q46CH7) [Kühner 2014, Kuehner 2016]
Natural substrates and products in Methanosarcina barkeri DSM 804: Fe-coproporphyrin III + 2 S-adenosyl-L-methionine -> protoheme + 2 CO2 + 2 5'-deoxyadenosine + 2 L-methionine [Kühner 2014]
Substrates and products in Methanosarcina barkeri DSM 804: coproporphyrin III + 2 S-adenosyl-L-methionine -> ? + 2 CO2 + 2 5'-deoxyadenosine + 2 L-methionine [Kuehner 2016]; Cu-coproporphyrin III + 2 S-adenosyl-L-methionine -> ? + 2 CO2 + 2 5'-deoxyadenosine + 2 L-methionine [Kuehner 2016]; Zn-coproporphyrin III + 2 S-adenosyl-L-methionine -> ? + 2 CO2 + 2 5'-deoxyadenosine + 2 L-methionine [Kuehner 2016]

References:
[Kühner 2014] Kühner, M.; Haufschildt, K.; Neumann, A.; Storbeck, S.; Streif, J.; Layer, G. The alternative route to heme in the methanogenic archaeon Methanosarcina barkeri (2014), Archaea, 2014, 327637 .
[Bali 2011] Bali, S.; Lawrence, A.; Lobo, S.; Saraiva, L.; Golding, B.; Palmer, D.; Howard, M.; Ferguson, S.; Warren, M. Molecular hijacking of siroheme for the synthesis of heme and d1 heme (2011), Proc. Natl. Acad. Sci. USA, 108, 18260-18265 .
[Kuehner 2016] Kuehner, M.; Schweyen, P.; Hoffmann, M.; Ramos, J.; Reijerse, E.; Lubitz, W.; Broering, M.; Layer, G. The auxiliary [4Fe-4S] cluster of the radical SAM heme synthase from Methanosarcina barkeri is involved in electron transfer (2016), Chem. Sci., 7, 4633-4643 .